# TP53 (tumor protein p53)

Organism: Homo sapiens
Source: TRRUST v2
Content: regulatory links found by sentence-based text mining and checked by hand

Activated targets (45):
- GDF15 (growth differentiation factor 15): PMID 10618379, 10777512
- FLT1 (fms related receptor tyrosine kinase 1): PMID 16432214, 1724219e
- BBC3 (BCL2 binding component 3): PMID 17280505, 11572983, 15988033, 18755897, 22763818
- E2F7 (E2F transcription factor 7): PMID 22802528
- DDB2 (damage specific DNA binding protein 2): PMID 16357511, 12771027, 12967652, 15856024, 15927209, 22336944
- BLTP3A (bridge-like lipid transfer protein family member 3A): PMID 18220474
- TRIM22 (tripartite motif containing 22): PMID 15064739
- MMP2 (matrix metallopeptidase 2): PMID 10029407, 11792711, 9343394, 19853299, 19939245
- IGFBP3 (insulin like growth factor binding protein 3): PMID 10101800
- RECQL4 (RecQ like helicase 4): PMID 15674334
- HIPK2 (homeodomain interacting protein kinase 2): PMID 11740489
- MUC2 (mucin 2, oligomeric mucus/gel-forming): PMID 12374798
- CKM (creatine kinase, M-type): PMID 8389468
- APCS (amyloid P component, serum): PMID 15378026
- TP53I3 (tumor protein p53 inducible protein 3): PMID 10101800, 14695213, 12851404
- SIVA1 (SIVA1 apoptosis inducing factor): PMID 15105421
- CD82 (CD82 molecule): PMID 9736732
- BGLAP (bone gamma-carboxyglutamate protein): PMID 21964930
- S100B (S100 calcium binding protein B): PMID 15178678
- SFN (stratifin): PMID 10101800
- GSTP1 (glutathione S-transferase pi 1): PMID 18505928
- GML (glycosylphosphatidylinositol anchored molecule like): PMID 10717525
- PDGFRB (platelet derived growth factor receptor beta): PMID 18697203
- PMAIP1 (phorbol-12-myristate-13-acetate-induced protein 1): PMID 14695212, 15856024
- CAV1 (caveolin 1): PMID 10684646
- TNFRSF10B (TNF receptor superfamily member 10b): PMID 10101800, 11313989, 11756185, 10810622, 19351839
- BAX (BCL2 associated X, apoptosis regulator): PMID 10101800, 10566557, 15851483, 17280505, 17693666, 18172861, 20673369, 22532570, 22732402, 9000137, 10559267, 11278953 and 4 more
- PAX5 (paired box 5): PMID 21319196
- IFI16 (interferon gamma inducible protein 16): PMID 18974396, 11146555
- BDKRB2 (bradykinin receptor B2): PMID 15632413
- NLRC4 (NLR family CARD domain containing 4): PMID 15580302
- FAS (Fas cell surface death receptor): PMID 10101800, 11313989, 16317104
- TNFRSF10A (TNF receptor superfamily member 10a): PMID 11313989
- CRYAB (crystallin alpha B): PMID 21556774
- THBS1 (thrombospondin 1): PMID 10029407, 10101800, 19826414
- TP53 (tumor protein p53): PMID 22532570, 11032029, 16990849
- PML (PML nuclear body scaffold): PMID 14992722
- OGG1 (8-oxoguanine DNA glycosylase): PMID 16293709
- EGFR (epidermal growth factor receptor): PMID 10029407
- CTSD (cathepsin D): PMID 10029407
- MDM2 (MDM2 proto-oncogene): PMID 10566557, 10718212, 12902982, 15851483, 20837136, 22223137, 22532570, 9645455, 9858609, 10469568, 12851404, 14532965 and 6 more
- EPHA2 (EPH receptor A2): PMID 11641774
- ATF3 (activating transcription factor 3): PMID 12372430
- DUSP1 (dual specificity phosphatase 1): PMID 12890671, 15611668
- VCAN (versican): PMID 12438652

Repressed targets (53):
- PIAS3 (protein inhibitor of activated STAT 3): PMID 11877452
- RASSF1 (Ras association domain family member 1): PMID 21364923
- REEP5 (receptor accessory protein 5): PMID 8557038
- CCNB1 (cyclin B1): PMID 11892838
- TERT (telomerase reverse transcriptase): PMID 10778946, 18754863
- SLC2A1 (solute carrier family 2 member 1): PMID 22483234
- CHEK1 (checkpoint kinase 1): PMID 15016801, 11152453
- MAP4 (microtubule associated protein 4): PMID 19411072
- CHUK (component of inhibitor of nuclear factor kappa B kinase complex): PMID 15469934
- CCND1 (cyclin D1): PMID 12808109
- ABCB1 (ATP binding cassette subfamily B member 1): PMID 10029407, 18234965
- SSTR2 (somatostatin receptor 2): PMID 14695784
- STAT3 (signal transducer and activator of transcription 3): PMID 11809683
- IGF1R (insulin like growth factor 1 receptor): PMID 12444079, 17097318, 11001824, 17600529
- BIRC5 (baculoviral IAP repeat containing 5): PMID 17124180, 19067706
- SLC6A6 (solute carrier family 6 member 6): PMID 16734743
- MMP1 (matrix metallopeptidase 1): PMID 15108353
- HSP90AB1 (heat shock protein 90 alpha family class B member 1): PMID 15284248
- NKX3-1 (NK3 homeobox 1): PMID 17202838
- MGMT (O-6-methylguanine-DNA methyltransferase): PMID 17564708, 19846904, 20525765
- AFP (alpha fetoprotein): PMID 14522900
- PRC1 (protein regulator of cytokinesis 1): PMID 12889596
- BCL2 (BCL2 apoptosis regulator): PMID 11313951, 17693666, 19411072, 20428827, 9000137, 21859835
- TYMS (thymidylate synthetase): PMID 21351099
- E2F3 (E2F transcription factor 3): PMID 20428827
- XPO1 (exportin 1): PMID 22284678
- CCNB2 (cyclin B2): PMID 12889596
- CDK1 (cyclin dependent kinase 1): PMID 12889596, 19067706
- PTEN (phosphatase and tensin homolog): PMID 17344317, 11545734
- PTPA (protein phosphatase 2 phosphatase activator): PMID 10787423
- TBXAS1 (thromboxane A synthase 1): PMID 14586398
- CHEK2 (checkpoint kinase 2): PMID 10531348
- MCL1 (MCL1 apoptosis regulator, BCL2 family member): PMID 19411072
- WRN (WRN RecQ like helicase): PMID 11427532
- IPO7 (importin 7): PMID 22284678
- FGF2 (fibroblast growth factor 2): PMID 10029407
- MET (MET proto-oncogene, receptor tyrosine kinase): PMID 21831840
- MCM7 (minichromosome maintenance complex component 7): PMID 15899946
- E2F1 (E2F transcription factor 1): PMID 8557038
- BCL3 (BCL3 transcription coactivator): PMID 12808109
- UHRF1 (ubiquitin like with PHD and ring finger domains 1): PMID 18220474, 19501055
- CDK2 (cyclin dependent kinase 2): PMID 12732645
- BRCA1 (BRCA1 DNA repair associated): PMID 9619832, 21742769
- AKT1 (AKT serine/threonine kinase 1): PMID 12485897
- TCF7L2 (transcription factor 7 like 2): PMID 14990988
- KLF2 (KLF transcription factor 2): PMID 23202365
- BRCA2 (BRCA2 DNA repair associated): PMID 18765668, 9619832
- HNF4A (hepatocyte nuclear factor 4 alpha): PMID 16895524
- MYC (MYC proto-oncogene, bHLH transcription factor): PMID 19411072, 19202062
- FOXM1 (forkhead box M1): PMID 21518729
- PERP (p53 apoptosis effector related to PMP22): PMID 17344317, 15856024
- CTNNB1 (catenin beta 1): PMID 19411072
- MAD1L1 (mitotic arrest deficient 1 like 1): PMID 12876282

Targets reported both ways (8):
- BCL2L1 (BCL2 like 1): PMID 9000137, 18172861
- DDB1 (damage specific DNA binding protein 1): PMID 16357511, 19382146
- GADD45A (growth arrest and DNA damage inducible alpha): PMID 10566557, 17344317, 18350249, 10327059, 12007564, 15031557, 16581545, 18225552
- VEGFA (vascular endothelial growth factor A): PMID 16684540, 11559575
- EZH2 (enhancer of zeste 2 polycomb repressive complex 2 subunit): PMID 15208672, 21165554
- CDKN1A (cyclin dependent kinase inhibitor 1A): PMID 10101800, 10327058, 10499591, 10522058, 10566557, 10597242, 11444825, 11892838, 12665570, 12889596, 12902982, 14522900 and 43 more
- DNMT1 (DNA methyltransferase 1): PMID 20570896, 21478913, 18555750
- PTTG1 (PTTG1 regulator of sister chromatid separation, securin): PMID 12355087, 15016801

Targets, direction not stated (58):
- ADGRB1 (adhesion G protein-coupled receptor B1): PMID 11875720
- ALKBH2 (alkB homolog 2, alpha-ketoglutarate dependent dioxygenase): PMID 20661249
- ALOX5 (arachidonate 5-lipoxygenase): PMID 17018618
- ANKRD1 (ankyrin repeat domain 1): PMID 20599664
- ANTXR1 (ANTXR cell adhesion molecule 1): PMID 11711532
- APAF1 (apoptotic peptidase activating factor 1): PMID 11896574, 15972851
- AQP3 (aquaporin 3 (Gill blood group)): PMID 11231003
- BTG2 (BTG anti-proliferation factor 2): PMID 16581545
- BTG3 (BTG anti-proliferation factor 3): PMID 18590053
- BTS1: PMID 9030974
- CABLES1 (Cdk5 and Abl enzyme substrate 1): PMID 11706030
- CARM1 (coactivator associated arginine methyltransferase 1): PMID 20462455
- CASP1 (caspase 1): PMID 11278253
- CASP3 (caspase 3): PMID 21859835
- CCNA1 (cyclin A1): PMID 17530187
- CCNA2 (cyclin A2): PMID 8270002
- CDK4 (cyclin dependent kinase 4): PMID 17530187
- CDKN1B (cyclin dependent kinase inhibitor 1B): PMID 15988033
- CYFIP2 (cytoplasmic FMR1 interacting protein 2): PMID 15856024
- DKK1 (dickkopf Wnt signaling pathway inhibitor 1): PMID 15229249
- EGR1 (early growth response 1): PMID 16990849
- ELF4 (E74 like ETS transcription factor 4): PMID 20805247
- ESR1 (estrogen receptor 1): PMID 21655924
- FDXR (ferredoxin reductase): PMID 12370809
- FOXO3 (forkhead box O3): PMID 19299143
- FRMD5 (FERM domain containing 5): PMID 19139068
- FUS (FUS DNA/RNA binding protein): PMID 12364590
- GC (GC vitamin D binding protein): PMID 8642300
- GLI2 (GLI family zinc finger 2): PMID 18813803
- GPNMB (glycoprotein nmb): PMID 15684612
- HRAS (HRas proto-oncogene, GTPase): PMID 11127813
- HSF1 (heat shock transcription factor 1): PMID 20180806
- ID1 (inhibitor of DNA binding 1): PMID 16557594
- ID2 (inhibitor of DNA binding 2): PMID 16557594
- IER3 (immediate early response 3): PMID 12360408
- ING1 (inhibitor of growth family member 1): PMID 16465410
- MDM4 (MDM4 regulator of p53): PMID 20036872, 20372076
- MKI67 (marker of proliferation Ki-67): PMID 14675138
- NFKB1 (nuclear factor kappa B subunit 1): PMID 15988033
- NME1 (NME/NM23 nucleoside diphosphate kinase 1): PMID 12669312
- PLAGL1 (PLAG1 like zinc finger 1): PMID 11896574
- PLK1 (polo like kinase 1): PMID 24076372
- PLK3 (polo like kinase 3): PMID 16581545
- POLD1 (DNA polymerase delta 1, catalytic subunit): PMID 11375983
- PPARGC1A (PPARG coactivator 1 alpha): PMID 19139068
- PRG3 (proteoglycan 3, pro eosinophil major basic protein 2): PMID 12135761
- PRKAB1 (protein kinase AMP-activated non-catalytic subunit beta 1): PMID 12771025
- PTPN13 (protein tyrosine phosphatase non-receptor type 13): PMID 11696979
- RAD51B (RAD51 paralog B): PMID 9878257
- RB1 (RB transcriptional corepressor 1): PMID 8119988
- RELA (RELA proto-oncogene, NF-kB subunit): PMID 15988033
- RRM2B (ribonucleotide reductase regulatory TP53 inducible subunit M2B): PMID 10716435, 15856024
- SIAH1 (siah E3 ubiquitin protein ligase 1): PMID 20421190
- SMAD3 (SMAD family member 3): PMID 21900401
- STAT1 (signal transducer and activator of transcription 1): PMID 12364590
- TCEAL1 (transcription elongation factor A like 1): PMID 20421190
- TP73 (tumor protein p73): PMID 11238924, 16990849
- XPC (XPC complex subunit, DNA damage recognition and repair factor): PMID 12771027, 12967652, 15927209, 16357511, 22336944
